Schematic representation of eHsp90A signaling pathway
Extracellular Heat Shock Protein 90 Signals through Subdomain II and the NPVY Motif of LRP-1 Receptor to Akt1 and Akt2: a Circuit Essential for Promoting Skin Cell Migration In Vitro and Wound Healing In Vivo. Fred Tsen, et al. Mol Cell Biol. 2013 Dec;33(24):4947-4959. PMC3889557, Fig 10

Schematic representation of eHsp90α signaling pathway. The red arrows depict the flow of eHsp90α signals from inside to outside the cell. The dotted line indicates the finding that eHsp90α can also bind to subdomain IV. Akt is essential for eHsp90α signaling to promote cell migration and wound healing. However, whether or not activation of Akt alone is sufficient to entirely replace eHsp90α is not clear. Other parallel pathways may also be involved in eHsp90α signaling. How LRP-1 mediates eHsp90α signaling to the other three pathways identified by the protein kinase array remains to be investigated. The question mark indicates intermediate activators whose identities remain unknown.

Text mining of the figure suggests these Homo sapiens genes: AKT1, AKT2, LRP1
